EC 2.4.2.54: beta-ribofuranosylphenol 5'-phosphate synthase

Other names: 4-(beta-D-ribofuranosyl)aminobenzene 5'-phosphate synthase; beta-RFAP synthase; beta-RFA-P synthase; beta-ribofuranosylaminobenzene 5'-phosphate synthase
Class: Transferases (EC 2.-.-.-) > Glycosyltransferases (EC 2.4.-.-) > Pentosyltransferases (EC 2.4.2.-)
Reaction catalysed:
- 5-phospho-alpha-D-ribose 1-diphosphate + 4-hydroxybenzoate + H(+) = 4-(beta-D-ribofuranosyl)phenol 5'-phosphate + CO2 + diphosphate
Rhea reactions: 4-aminobenzoate + 5-phospho-alpha-D-ribose 1-diphosphate + H(+) = 4-(beta-D-ribofuranosyl)aminobenzene 5'-phosphate + CO2 + diphosphate (RHEA:35815); 5-phospho-alpha-D-ribose 1-diphosphate + 4-hydroxybenzoate + H(+) = 4-(beta-D-ribofuranosyl)phenol 5'-phosphate + CO2 + diphosphate (RHEA:48556)
Comments:
- The enzyme is involved in biosynthesis of tetrahydromethanopterin in archaea.
- It can utilize both 4-hydroxybenzoate and 4-aminobenzoate as substrates, but only the former is known to be produced by methanogenic archaea.
- The activity is dependent on Mg(2+) or Mn(2+).
Cofactors recorded on its proteins: Mg(2+) (2)
Pathways recorded on its proteins:
- Cofactor biosynthesis; 5,6,7,8-tetrahydromethanopterin biosynthesis (3)

Swiss-Prot proteins (3 in 3 organisms):
- Archaeoglobus fulgidus (strain ATCC 49558 / DSM 4304 / JCM 9628 / NBRC 100126 / VC-16): AF_2089 (O28190)
- Methanocaldococcus jannaschii (strain ATCC 43067 / DSM 2661 / JAL-1 / JCM 10045 / NBRC 100440) (Methanococcus jannaschii): MJ1427 (Q58822)
- Methanothermobacter thermautotrophicus (strain ATCC 29096 / DSM 1053 / JCM 10044 / NBRC 100330 / Delta H) (Methanobacterium thermoautotrophicum): MTH_830 (O26918)
